Compound: N-(6-Oxo-6H-dibenzo[b,d]pyran-3-yl)-2,2,2-trifluoroacetamide
KEGG compound C14971

## Properties
  Formula: C15H8F3NO3
  Exact mass: 307.0456
  Mol weight: 307.2241

## Cross-references
  PubChem: 17395969
  ChEBI: 79495
  NIKKAJI: J2.791.400D
